Recon3D: Arachidonic acid metabolism
Organism: Homo sapiens
41 reactions and 48 genes.

reaction | equation | compartment | EC | gene rule | PMID
RE2563 | 2-Arachidonoylglycerol + H2O <=> Arachidonic acid + Glycerol + H+ | cytosol | - | - | -
Unspecific Monooxygenase | Arachidonic acid + Flavin adenine dinucleotide reduced + O2 => 5,6-EET + Flavin adenine dinucleotide oxidized + H2O | cytosol | - | - | -
Unspecific Monooxygenase | Arachidonic acid + Flavin adenine dinucleotide reduced + O2 => 11,12-EET + Flavin adenine dinucleotide oxidized + H2O | cytosol | - | - | -
Unspecific Monooxygenase | Arachidonic acid + Flavin adenine dinucleotide reduced + O2 => 8,9-EET + Flavin adenine dinucleotide oxidized + H2O | cytosol | - | - | -
Unspecific Monooxygenase | Arachidonic acid + Flavin adenine dinucleotide reduced + O2 => 14,15-EET + Flavin adenine dinucleotide oxidized + H2O | cytosol | - | - | -
Unspecific Monooxygenase | Arachidonic acid + H+ + Nicotinamide adenine dinucleotide phosphate - reduced + O2 => 5,6-EET + H2O + Nicotinamide adenine dinucleotide phosphate | cytosol | - | CYP3A43 or CYP2D6 or CYP3A5 or CYP2C18 or CYP2E1 or CYP2J2 or CYP19A1 or CYP1B1 or CYP2C9 or CYP2C8 or CYP1A1 or CYP1A2 or CYP4B1 or CYP2U1 or CYP3A4 or CYP3A7 or CYP2C19 or CYP2S1 or CYP4F11 or CYP4Z1 or CYP4F12 or CYP4X1 or CYP4F8 or CYP2B6 or CYP2F1 or CYP2A13 or CYP2A7 or CYP2A6 | -
Unspecific Monooxygenase | Arachidonic acid + H+ + Nicotinamide adenine dinucleotide phosphate - reduced + O2 => 8,9-EET + H2O + Nicotinamide adenine dinucleotide phosphate | cytosol | - | CYP3A43 or CYP2D6 or CYP3A5 or CYP2C18 or CYP2E1 or CYP2J2 or CYP19A1 or CYP1B1 or CYP2C9 or CYP2C8 or CYP1A1 or CYP1A2 or CYP4B1 or CYP2U1 or CYP3A4 or CYP3A7 or CYP2C19 or CYP2S1 or CYP4F11 or CYP4Z1 or CYP4F12 or CYP4X1 or CYP4F8 or CYP2B6 or CYP2F1 or CYP2A13 or CYP2A7 or CYP2A6 | -
HMR 0950 | Arachidonic acid + H+ + Nicotinamide adenine dinucleotide phosphate - reduced + O2 => 11,12-EET + H2O + Nicotinamide adenine dinucleotide phosphate | cytosol | - | CYP3A43 or CYP2D6 or CYP3A5 or CYP2C18 or CYP2E1 or CYP2J2 or CYP19A1 or CYP1B1 or CYP2C9 or CYP2C8 or CYP1A1 or CYP1A2 or CYP4B1 or CYP2U1 or CYP3A4 or CYP3A7 or CYP2C19 or CYP2S1 or CYP4F11 or CYP4Z1 or CYP4F12 or CYP4X1 or CYP4F8 or CYP2B6 or CYP2F1 or CYP2A13 or CYP2A7 or CYP2A6 | -
HMR 0954 | Arachidonic acid + H+ + Nicotinamide adenine dinucleotide phosphate - reduced + O2 => 14,15-EET + H2O + Nicotinamide adenine dinucleotide phosphate | cytosol | - | CYP3A43 or CYP2D6 or CYP3A5 or CYP2C18 or CYP2E1 or CYP2J2 or CYP19A1 or CYP1B1 or CYP2C9 or CYP2C8 or CYP1A1 or CYP1A2 or CYP4B1 or CYP2U1 or CYP3A4 or CYP3A7 or CYP2C19 or CYP2S1 or CYP4F11 or CYP4Z1 or CYP4F12 or CYP4X1 or CYP4F8 or CYP2B6 or CYP2F1 or CYP2A13 or CYP2A7 or CYP2A6 | -
Arachidonate 12-Lipoxygenase | 15-Hydroperoxyeicosatetraenoic acid <=> 14,15-DiHETE | cytosol | - | ALOX12 | -
Arachidonate 5-Lipoxygenase | 2 14,15-DiHETE + O2 => 2 Lipoxin B4(1-) | cytosol | - | - | -
Microsomal Epoxide Hydrolase | 5(S),6(S)-epoxy-15(S)-hydroxy-7E,9E,11Z,13E-eicosatetraenoic acid anion; 5(S),6(S)-epoxy-15(S)-HETE + H2O <=> Lipoxin B4(1-) | cytosol | - | EPHX2 | -
Arachidonate 5-Lipoxygenase | H+ + Leukotriene A4 cytosol + Nicotinamide adenine dinucleotide phosphate - reduced + O2 => 5(S),6(S)-epoxy-15(S)-hydroxy-7E,9E,11Z,13E-eicosatetraenoic acid anion; 5(S),6(S)-epoxy-15(S)-HETE + H2O + Nicotinamide adenine dinucleotide phosphate | cytosol | - | ALOX12 | -
Microsomal Epoxide Hydrolase | 5(S),6(S)-epoxy-15(S)-hydroxy-7E,9E,11Z,13E-eicosatetraenoic acid anion; 5(S),6(S)-epoxy-15(S)-HETE + H2O <=> Lipoxin A4(1-) | cytosol | - | EPHX2 | -
Glutathione Peroxidase | 5-Hydroperoxy-6-trans-8,11,14-cis-eicosatetraenoate + 2 Reduced glutathione => 5(S)-HETE + Oxidized glutathione + H2O | cytosol | - | GPX7 or PRDX6 or GPX8 or GPX4 or GPX2 or GPX6 or GPX3 or GPX5 or GPX1 | -
Carbonyl Reductase (NADPH) | 5(S)-HETE + Nicotinamide adenine dinucleotide phosphate <=> 5-oxo-(6E,8Z,11Z,14Z)-eicosatetraenoic acid + H+ + Nicotinamide adenine dinucleotide phosphate - reduced | cytosol | - | CBR3 or CBR1 | -
Arachidonate 12-Lipoxygenase | 2 5-oxo-(6E,8Z,11Z,14Z)-eicosatetraenoic acid + O2 => 2 5-oxo-12(S)-hydroxy-eicosa-6E,8Z,10E,14Z-tetraenoate | cytosol | - | ALOX12 | -
Carbonyl Reductase (NADPH) | Leukotriene B4(1-) + Nicotinamide adenine dinucleotide phosphate <=> 5-oxo-12(S)-hydroxy-eicosa-6E,8Z,10E,14Z-tetraenoate + H+ + Nicotinamide adenine dinucleotide phosphate - reduced | cytosol | - | CBR3 or CBR1 | -
HMR 0979 | 2 5-oxo-(6E,8Z,11Z,14Z)-eicosatetraenoic acid + O2 <=> 2 5-oxo-6-trans-leukotriene B4 | cytosol | - | - | -
Carbonyl Reductase (NADPH) | 5,12-Dihydroxy-6,8,10,14-Eicosatetraenoic Acid + Nicotinamide adenine dinucleotide phosphate <=> 5-oxo-(6E,8Z,11Z,14Z)-eicosatetraenoic acid + H+ + Nicotinamide adenine dinucleotide phosphate - reduced | cytosol | - | DHRS4 or CBR1 or CBR3 | -
Arachidonate 5-Lipoxygenase | 2 5(S)-HETE + O2 => 2 5,15-DiHETE | cytosol | - | - | -
Arachidonate 12-Lipoxygenase | 2 5(S)-HETE + O2 => 2 Leukotriene B4(1-) | cytosol | - | ALOX12 | -
Arachidonate 15-Lipoxygenase | Arachidonic acid + O2 => 15-Hydroperoxyeicosatetraenoic acid | nucleus | - | ALOX15 or ALOX15B | -
Arachidonate 15-Lipoxygenase | Arachidonic acid + O2 => 15-Hydroperoxyeicosatetraenoic acid | endoplasmic reticulum | - | ALOX15 or ALOX15B | -
Arachidonate:Oxygen 12-Oxidoreductase | Arachidonic acid + O2 => 12-Hydroperoxyeicosa-5,8,10,14-tetraenoate | extracellular space | - | ALOX12 | -
Glutathione Peroxidase | 12-Hydroperoxyeicosa-5,8,10,14-tetraenoate <=> (5Z,9E,14Z)-(8xi,11R,12S)-11,12-epoxy-8-hydroxyicosa-5,9,14-trienoate | extracellular space | - | GPX5 or GPX6 or GPX7 or GPX3 | -
Arachidonate:Oxygen 12-Oxidoreductase | Arachidonic acid + O2 => 12-Hydroperoxyeicosa-5,8,10,14-tetraenoate | endoplasmic reticulum | - | ALOX12 | -
Arachidonate 12-Lipoxygenase | 12-Hydroperoxyeicosa-5,8,10,14-tetraenoate + 2 Reduced glutathione => 12-hydroxyeicosatetraenoate + Oxidized glutathione + H2O | endoplasmic reticulum | - | ALOX12 | -
Arachidonate 5-Lipoxygenase | 2 12-hydroxyeicosatetraenoate + O2 => 2 Leukotriene B4(1-) | endoplasmic reticulum | - | - | -
Arachidonate 5-Lipoxygenase | 12-hydroxyeicosatetraenoate + 2 H+ + O2 => H2O + Leukotriene B4(1-) | endoplasmic reticulum | - | ALOX5 | -
Arachidonate 12-Lipoxygenase | 12-Hydroperoxyeicosa-5,8,10,14-tetraenoate + 2 Reduced glutathione => 12-hydroxyeicosatetraenoate + Oxidized glutathione + H2O | cytosol | - | ALOX12 | -
Arachidonate 5-Lipoxygenase | 2 12-hydroxyeicosatetraenoate + O2 => 2 Leukotriene B4(1-) | cytosol | - | - | -
Arachidonate 5-Lipoxygenase | 15-Hydroperoxyeicosatetraenoic acid + O2 => 5(S),6(S)-epoxy-15(S)-hydroxy-7E,9E,11Z,13E-eicosatetraenoic acid anion; 5(S),6(S)-epoxy-15(S)-HETE + Hydrogen peroxide | cytosol | - | - | -
Arachidonate 12-Lipoxygenase | 2 5(S)-HETE + O2 => 2 Leukotriene B4(1-) | endoplasmic reticulum | - | - | -
Glutathione Peroxidase | 5-Hydroperoxy-6-trans-8,11,14-cis-eicosatetraenoate + 2 Reduced glutathione => 5(S)-HETE + Oxidized glutathione + H2O | mitochondria | - | GPX7 or PRDX6 or GPX8 or GPX4 or GPX2 or GPX6 or GPX3 or GPX5 or GPX1 | -
Carbonyl Reductase (NADPH) | 5(S)-HETE + Nicotinamide adenine dinucleotide phosphate <=> 5-oxo-(6E,8Z,11Z,14Z)-eicosatetraenoic acid + H+ + Nicotinamide adenine dinucleotide phosphate - reduced | mitochondria | - | DHRS4 | -
Arachidonate 12-Lipoxygenase | 2 5-oxo-(6E,8Z,11Z,14Z)-eicosatetraenoic acid + O2 => 2 5-oxo-12(S)-hydroxy-eicosa-6E,8Z,10E,14Z-tetraenoate | mitochondria | - | - | -
Carbonyl Reductase (NADPH) | Leukotriene B4(1-) + Nicotinamide adenine dinucleotide phosphate <=> 5-oxo-12(S)-hydroxy-eicosa-6E,8Z,10E,14Z-tetraenoate + H+ + Nicotinamide adenine dinucleotide phosphate - reduced | mitochondria | - | DHRS4 | -
Arachidonate 12-Lipoxygenase | 2 5(S)-HETE + O2 => 2 Leukotriene B4(1-) | mitochondria | - | - | -
Leukotriene-B4 20-Monooxygenase | 5,12-Dihydroxy-6,8,10,14-Eicosatetraenoic Acid + H+ + Nicotinamide adenine dinucleotide phosphate - reduced + O2 => 5,12,20-TriHETE + H2O + Nicotinamide adenine dinucleotide phosphate | cytosol | - | CYP4F11 or CYP4F22 or CYP4F2 or CYP4F8 or CYP4F3 | -
Arachidonate 15-Lipoxygenase | Arachidonic acid + O2 => 15-Hydroperoxyeicosatetraenoic acid | peroxisome/glyoxysome | - | ALOX15 or ALOX15B | -

Genes: ALOX12, CBR3, CBR1, DHRS4, GPX5, GPX6, GPX7, GPX3, PRDX6, GPX8, GPX4, GPX2, GPX1, ALOX15, ALOX15B, ALOX5, CYP3A43, CYP2D6, CYP3A5, CYP2C18, CYP2E1, CYP2J2, CYP19A1, CYP1B1, CYP2C9, CYP2C8, CYP1A1, CYP1A2, CYP4B1, CYP2U1, CYP3A4, CYP3A7, CYP2C19, CYP2S1, CYP4F11, CYP4Z1, CYP4F12, CYP4X1, CYP4F8, CYP2B6, CYP2F1, CYP2A13, CYP2A7, CYP2A6, CYP4F22, CYP4F2, CYP4F3, EPHX2